The Vacuolating Cytotoxin (VacA) Family (TC 1.C.9)

Transporter Classification Database family. Class 1: Channels/Pores; subclass 1.C: Pore-Forming Toxins (Proteins and Peptides).

The bacterium Helicobacter pylori causes chronic superficial gastritis, peptic ulcers and gastric carcinoma in humans. One of the principle virulence factors is the vacuolating cytotoxin VacA, a 90 kDa protein that at neutral pH self-associates into flower shaped dodecameric complexes comprised of two opposing hexamers. In tissue culture cells, VacA causes swelling (vacuolation) of acidic compartments (late endosomes and lysosomes). It engages the mitochondrial fission machinery to induce host cell death (Jain et al., 2011). It has two domains, p33 and p55. p55 is for intracellular toxin activity and assembly of functional oligomeric complexes (Ivie et al., 2008). It acts as an invasive chloride channel tageting mitochondria and causing loss of the mitochondrial membrane potential, mitochondrial fragmentation, formation of reactive oxygen species, autophagy, cell death and gastric cancer (Rassow and Meinecke 2012).

VacA initiates its toxic affect by binding to the cytoplasmic membrane and becoming internalized. It associates with anionic phospholipids in model lipid membranes at pH <5 yielding hexameric membrane-bound complexes. Under these conditions it forms anion selective pores in the bilayers that can be measured electrophysiologically. Thus, low pH and acidic phospholipids probably induce channel-formation by inducing a conformational change in the oligomeric complex that opens the channel. This process is presumably related to its vacuolating cytotoxic activity. Ion selectivity was shown to be Cl-=HCO3- > pyruvate > gluconate >K =Li =Ba2 > NH4 .

Some parallels have been noted between the function of VacA and various A-B type toxins such as diphtheria toxin (DT; TC #1.C.7) and botulinum toxin (in the BTT family; TC #1.C.8). However, no significant sequence similarity with DT, members of the BTT family, or any other well-characterized toxin is observed. Their mechanisms of pore formation may be very different. VacA exhibits two characteristics of ClC channels (TC# 2.A.49): an open probability dependent on the molar ratio of permeable ions, and single channel events resolvable as two independent, voltage-dependent transitions (Czajkowsky et al. 2005). The sharing of such peculiar properties by VacA and host ClC channels, together with their similar magnitudes of conductance, ion selectivities, and localization within eukaryotic cells, suggests a novel mechanism of toxin action in which the VacA pore largely mimics the electrophysiological behavior of a host channel, differing only in the membrane potential at which it closes. As a result, VacA can perturb, but not necessarily abolish, the homeostatic ionic imbalance across a membrane and so change cellular physiology without necessarily jeopardizing vitality (Czajkowsky et al. 2005).

The x-ray structure of the H pylori VacA and p55 domain has been solved by x-ray diffraction at 2.4 Å resolution. This toxin is secreted by an autotransporter pathway, contributing to the pathogenesis of peptic ulcer disease and gastric cancer, and is a candidate antigen for inclusion in an H. pylori vaccine. The structure is predominantly a right-handed parallel beta-helix, a feature that is characteristic of autotransporter passenger domains but unique among known bacterial protein toxins. Notable features of VacA p55 include disruptions in beta-sheet contacts that result in five beta-helix subdomains and a C-terminal domain that contains a disulfide bond. Analysis of VacA protein sequences from unrelated H. pylori strains, including m1 and m2 forms of VacA, allowed identification of structural features of the VacA surface that may be important for interactions with host receptors. Docking of the p55 structure into a 19-A cryo-EM map of a VacA dodecamer allowed proposal of a model for how VacA monomers assemble into oligomeric structures capable of membrane channel formation (Gangwer et al., 2007).

Helicobacter pylori is adapted for colonization of the human stomach. All strains contain VacA. Genetic variation at this locus could allow adaptation to the host immune response. Gangwer et al. (2010) analyzed the molecular evolution of VacA. Phylogenetic reconstructions indicate the subdivision of VacA sequences into three main groups with distinct geographic distributions. Divergence of the three groups is principally due to sequence changes in surface-exposed sites in the p55 crystal structure domain, a central region required for binding of the toxin to host cells.

The bipartite vacuolating cytotoxin A, VacA, of Helicobacter pylori enters host cells as two subunits: the p55 subunit (55 kDa) and the p33 subunit (33 kDa). VacA forms large multimeric pores composed of both subunits in membranes. A major target organelle of VacA is the mitochondrion. Foo et al., 2010 showed that both subunits are imported into mitochondria. The p33 subunit integrally associates with the mitochondrial inner membrane, and both subunits are exposed to the mitochondrial intermembrane space. Their colocalization suggests that they reassemble to form a pore in the inner mitochondrial membrane.

H. pylori VacA enhances the ability of the bacteria to colonize the stomach and contributes to the pathogenesis of gastric adenocarcinoma and peptic ulcer disease. The amino acid sequence and structure of VacA are unrelated to corresponding features of other known bacterial toxins. VacA is a pore-forming toxin, and many of its effects on host cells are attributed to formation of channels in intracellular sites. The most extensively studied VacA activity is its capacity to stimulate vacuole formation, but the toxin has many additional effects on host cells (Foegeding et al. 2016). Multiple cell types are susceptible to VacA, including gastric epithelial cells, parietal cells, T cells, and other types of immune cells.

Cryoelectron microscopy has been used to resolve 10 structures of VacA assemblies, including monolayer (hexamer and heptamer) and bilayer (dodecamer, tridecamer, and tetradecamer) oligomers (Zhang et al. 2019). The models of the 88-kDa full-length VacA protomer derived from the near-atomic resolution maps are highly conserved among different oligomers and show a continuous right-handed beta-helix made up of two domains with extensive domain-domain interactions. The specific interactions between adjacent protomers in the same layer stabilizing the oligomers are well resolved. For double-layer oligomers, short- and/or long-range hydrophobic interactions between protomers across the two layers were found. These structures and other previous observations led to a mechanistic model wherein VacA hexamer correspond to the prepore-forming state, and the N-terminal region of VacA, responsible for the membrane insertion would undergo a large conformational change to bring the hydrophobic transmembrane region to the center of the oligomer for the membrane channel formation (Zhang et al. 2019).

The transport reaction catalyzed by VacA is:

Small molecules (in) small molecules (out)